Wnt11 (MGI:MGI:101948)
GO-CAM causal activity model. Organism: Mus musculus.

Annotated activities:
- Wnt11 acts causally upstream of or within cell-cell signaling [author statement supported by traceable reference: PMID 9889131]
- Wnt11 acts causally upstream of or within convergent extension involved in axis elongation (occurs in trunk paraxial mesenchyme) [genetic interaction: PMID 25813538]
- Wnt11 acts causally upstream of or within non-canonical Wnt signaling pathway [mutant phenotype: PMID 17767158]
- Wnt11 acts causally upstream of or within positive regulation of apoptotic process (occurs in palatal shelf) [mutant phenotype: PMID 18191119]
- Wnt11 acts causally upstream of or within bone mineralization [genetic interaction: PMID 19213727]
- Wnt11 acts causally upstream of or within obsolete planar cell polarity pathway involved in axis elongation (part of axis elongation; occurs in notochord) [genetic interaction: PMID 25813538]
- Wnt11 acts causally upstream of or within cellular response to mechanical stimulus [direct assay: PMID 25959411]
- Wnt11 acts causally upstream of or within maintenance of epithelial cell apical/basal polarity (occurs in notochord; occurs in notochordal sheath cell) [genetic interaction: PMID 25813538]
- Wnt11 acts causally upstream of or within kidney development [direct assay: PMID 21281623]
- Wnt11 acts causally upstream of or within osteoblast differentiation (results in acquisition of features of osteoblast) [genetic interaction: PMID 19213727]
- Wnt11 acts causally upstream of or within paraxial mesoderm formation [genetic interaction: PMID 25813538]
- Wnt11 acts causally upstream of or within convergent extension involved in axis elongation (occurs in notochord) [genetic interaction: PMID 25813538]
- Wnt11 acts causally upstream of or within ventricular septum morphogenesis [mutant phenotype: PMID 17767158]
- Wnt11 acts causally upstream of or within bicellular tight junction assembly [mutant phenotype: PMID 17767158]
- Wnt11 acts causally upstream of or within positive regulation of transforming growth factor beta2 production [mutant phenotype: PMID 17767158]
- Wnt11 acts causally upstream of or within artery morphogenesis [mutant phenotype: PMID 17767158]
- Wnt11 acts causally upstream of or within signal transduction [author statement supported by traceable reference: PMID 9889131]
- Wnt11 acts causally upstream of or within negative regulation of fibroblast growth factor production [mutant phenotype: PMID 18191119]
- Wnt11 acts causally upstream of or within canonical Wnt signaling pathway (occurs in osteoblast) [direct assay: PMID 19213727]
- Wnt11 acts causally upstream of or within epithelial to mesenchymal transition [genetic interaction: PMID 25813538]
- Wnt11 acts causally upstream of or within animal organ morphogenesis [author statement supported by traceable reference: PMID 9889131]
- Wnt11 acts causally upstream of or within roof of mouth development [mutant phenotype: PMID 18191119]
- Wnt11 acts causally upstream of or within negative regulation of canonical Wnt signaling pathway [direct assay: PMID 18155657]
- Wnt11 acts causally upstream of or within notochord morphogenesis (results in morphogenesis of notochord) [genetic interaction: PMID 25813538]
- Wnt11 acts causally upstream of or within outflow tract morphogenesis [mutant phenotype: PMID 17767158]
- Wnt11 acts causally upstream of or within Wnt signaling pathway, planar cell polarity pathway (part of mediolateral intercalation; occurs in notochord) [genetic interaction: PMID 25813538]
- Wnt11 acts causally upstream of or within negative regulation of mesenchymal cell proliferation [mutant phenotype: PMID 18191119]
- Wnt11 acts causally upstream of or within somite development [genetic interaction: PMID 25813538]
- Wnt11 has protein binding; input Cthrc1 [physical interaction: PMID 18606138]
- Wnt11 has signaling receptor binding [author statement supported by traceable reference: PMID 9889131]
Other statements:
- Wnt11 (located in extracellular matrix) [direct assay: PMID 8700530]
- Wnt11 (located in extracellular region) [direct assay: PMID 18155657]